TTC21B-AS1 (Homo sapiens): relations recorded in Comparative Toxicogenomics Database

TTC21B-AS1 is affected by aristolochic acid A [PMID 33212167].